Text mining of the figure suggests these Homo sapiens genes: ELOVL6, FASN, ACSBG1, ELOVL5, SCD, FADS2, ELOVL7
Text mining of the figure suggests these Mus musculus genes: Elovl6, Fasn, Acsbg1, Elovl5, Fads2, Elovl7

Caption: The illustration shows the step-by-step synthesis of fatty acids. Significant loci have been identified for the ratios of substrates to products linked by red arrows. Plausible candidate genes that we highlighted for significant loci in this study are indicated alongside red arrows. For fatty acids linked by blue arrows, the loci for the metabolic ratios between these fatty acids remain unexplored.
Paper: Genome-wide association studies for fatty acid metabolic traits in five divergent pig populations. Wanchang Zhang, et al. Sci Rep. 2016;6:24718. PMC4838829, F4
Pathway figure: Genome-wide association studies for fatty acid metabolic traits in five divergent pig populations
